Caption: Metabolic pathways of engineered strain K. oxytoca involved in fermentative coutilization of gluconate and glycerol. Orange lines represent the glycerol utilization pathway, and the black lines represent the gluconate utilization pathway. (a) Gluconate to pyruvate via the ED pathway; (b) glycerol to pyruvate via an oxidative pathway; (c) pyruvate to ethanol; (d) coutilization of gluconate and glycerol to ethanol.
Paper: Homoethanol Production from Glycerol and Gluconate Using Recombinant Klebsiella oxytoca Strains. Weiyi Tao, et al. Appl Environ Microbiol. 2019 Mar 1;85(5):e02122-18. PMC6384108, F2
Pathway figure: Metabolic pathways of engineered strain K
